MCM3 (minichromosome maintenance complex component 3)
Signalling relations curated in SPIKE. Organism: Homo sapiens.

Member of: MCM2-7 (complex); Mcm2-7 complex (complex); MCM (complex)
Upstream: MYCN activates (+) MCM3 by transcription regulation [Koppen 2007, PMID 17826980]
Upstream: E2F6 activates (+) MCM3 by transcription regulation. Generated from Curie catalysis cre1008 and reaction () [Calzone 2008, PMID 18319725]
Upstream: DAPK1 activates (+) MCM3 by phosphorylation [Bialik 2008, PMID 18283219]
Upstream: E2F4 activates (+) MCM3 by transcription regulation. CDTYPE:UNKNOWN_TRANSITION
CELLDESIGNER_TYPE: TRANSCRIPTIONGenerated from Curie catalysis cre1130 and reaction (re1130) [Calzone 2008, PMID 18319725]
Upstream: E2F1 activates (+) MCM3 by transcription regulation. CDTYPE:UNKNOWN_TRANSITION
CELLDESIGNER_TYPE: TRANSCRIPTIONGenerated from Curie catalysis cre959 and reaction (re959) [Calzone 2008, PMID 18319725]
Upstream: DAPK1 regulates (effect not stated) MCM3 by phosphorylation [Bialik 2008, PMID 18283219]
Upstream: MYC activates (+) MCM3 by transcription regulation. MYC putative target genes [Zeller 2006, PMID 17093053]
Upstream: ATR regulates (effect not stated) MCM3 by phosphorylation. QIN [Mu 2007, PMID 17478428]
Upstream: CDK1 activates (+) MCM3 by phosphorylation. SER 112 [Lin 2008, PMID 18524952]
Upstream: ATM regulates (effect not stated) MCM3 by phosphorylation. Ser 535 [Cortez 2004, PMID 15210935]
Interacts with: HLA-B (Y2H) [PMID 17145710, 17353931]; YWHAZ [PMID 15161933]; MCC (Y2H) [PMID 17145710]; ARF6 (Y2H) [PMID 17145710]; PNKP (Y2H) [PMID 17145710, 17353931]; PTP4A3 (Y2H) [PMID 17145710, 17353931]; SLC25A2 [PMID 12364596]; CDC45 (IP) [PMID 16189514]; CDC7 (Y2H) [PMID 15232106, 17145710]; ENSA (Y2H) [PMID 17145710, 17353931]; H4C5 (IP) [PMID 19862764]; HLA-C (Y2H) [PMID 17145710]; PLK1 (Y2H) [PMID 15654075, 17145710]; CDK2 (IP) [PMID 15232106, 16189514]; WRAP73 (Y2H) [PMID 17145710, 17353931]; MCM2 (IP) [PMID 15232106, 16189514]; CDC6 (Y2H) [PMID 15232106, 17145710]; MCM6 (IP) [PMID 16189514]; MCM5 (IP) [PMID 12364596, 16189514]; MCM7 (IP) [PMID 16189514]; TSC22D1 (Y2H) [PMID 17145710, 17353931]; HAUS1 (IP) [PMID 15232106, 16189514]; MCM10 (IP) [PMID 15232106, 16189514]; CIAO1 (Y2H) [PMID 17145710, 17353931]; CCNA1 (Y2H) [PMID 17145710]
Interacts with: PAK2 (Y2H) [PMID 17145710, 17353931]; ORC5 (Y2H) [PMID 15232106, 17145710]; ORC2 (Y2H) [PMID 17145710]; ORC4 (IP) [PMID 15232106, 16189514]; NFKBIA (Y2H) [PMID 14743216, 17145710]; DBF4 (IP) [PMID 16189514]; CDC5L (IP) [PMID 15232106, 16189514]; TRAF6 (Y2H) [PMID 17145710, 17353931]; SSRP1 (IP) [PMID 16902406]; STAT1 (IP) [PMID 16189514]; SNCG (Y2H) [PMID 17145710, 17353931]